MNXR114054: reaction in the MetaNetX namespace

Reaction: CO2 + (5S)-3-(2-Aminoethylsulfanyl)-7-oxo-1-azabicyclo[3.2.0]heptane-2-carboxylic acid = H(+) + (5R)-carbapen-2-em-3-carboxylate + L-cysteine
Mass and charge balanced.
Compounds:
- CO2 (MNXM13; chebi:16526), CO2, charge 0, SMILES O=C=O
- (5S)-3-(2-Aminoethylsulfanyl)-7-oxo-1-azabicyclo[3.2.0]heptane-2-carboxylic acid (MNXM148115; chebi:182623), C9H14N2O3S, charge 0, SMILES NCCSC1C[C@@H]2CC(=O)N2C1C(=O)O
- H(+) (MNXM1; mnx:PROTON), H, charge 1, SMILES [H+]
- (5R)-carbapen-2-em-3-carboxylate (MNXM731335; chebi:73943), C7H6NO3, charge -1, SMILES O=C([O-])C1=CC[C@@H]2CC(=O)N12
- L-cysteine (MNXM738068; chebi:35235), C3H7NO2S, charge 0, SMILES [NH3+][C@@H](CS)C(=O)[O-]

The same reaction in each source database:
- KEGG R10736: (5R)-Carbapen-2-em-3-carboxylate + L-Cysteine <=> C20817 + CO2
- ModelSEED rxn40467: H+ + L-Cysteine + 1-Carbapen-2-em-3-carboxylic acid = CO2 + C20817
